A KEGG ortholog group

Pathways
- MAPK signaling pathway - plant (map04016)
- Plant hormone signal transduction (map04075)

Functional classification
- KEGG Orthology (KO) > Brite Hierarchies > Protein families: metabolism > Protein kinases
- Enzymes > 2. Transferases > 2.7  Transferring phosphorus-containing groups > 2.7.11  Protein-serine/threonine kinases > 2.7.11.1  non-specific serine/threonine protein kinase
- Protein kinases > Serine/threonine kinases: TKL group > RAF family [OT]

This ortholog is serine/threonine-protein kinase CTR1.
KEGG ortholog K14510
Symbol: CTR1
EC: 2.7.11.1

Genes in model organisms
- Arabidopsis thaliana (thale cress): CTR1
- Oryza sativa japonica (Japanese rice): 4329527, 9270313

References
- Sakai H et al. ETR2 is an ETR1-like gene involved in ethylene signaling in Arabidopsis. Proc Natl Acad Sci U S A 95:5812-7 (1998) PMID:9576967
- Kieber JJ et al. CTR1, a negative regulator of the ethylene response pathway in Arabidopsis, encodes a member of the raf family of protein kinases. Cell 72:427-41 (1993) PMID:8431946
